biotin biosynthesis I

20 reactions in ModelSEED biochemistry, ordered through shared intermediates.

1. S-adenosyl-L-methionine:malonyl-CoA O-methyltransferase (rxn16385): S-Adenosyl-L-methionine + Malonyl-CoA <=> S-Adenosyl-homocysteine + Malonyl-CoA methyl ester. EC 2.1.1.197
2. 3-oxo-glutaryl-[acp] methyl ester synthase (rxn21856): Malonyl-acyl-carrierprotein- + Malonyl-CoA methyl ester <=> CoA + CO2 + 3-Ketoglutaryl-ACP-methyl-ester. EC 2.3.1.180
3. 3-oxo-glutaryl-[acp] methyl ester reductase (rxn21857): NADPH + H+ + 3-Ketoglutaryl-ACP-methyl-ester <=> NADP + 3-Hydroxyglutaryl-ACP-methyl-ester. EC 1.1.1.100
4. RXN-11477.c (rxn21858): 3-Hydroxyglutaryl-ACP-methyl-ester <=> H2O + Enoylglutaryl-ACP-methyl-esters. EC 4.2.1.59
5. RXN-11478.c (rxn21859): NADPH + H+ + Enoylglutaryl-ACP-methyl-esters <=> NADP + Glutaryl-ACP-methyl-esters. EC 1.3.1.10
6. RXN-11479.c (rxn21860): Malonyl-acyl-carrierprotein- + Glutaryl-ACP-methyl-esters <=> CO2 + ACP + 3-Ketopimeloyl-ACP-methyl-esters. EC 2.3.1.41
7. 3-oxo-pimeloyl-[acp] methyl ester reductase (rxn21861): NADPH + H+ + 3-Ketopimeloyl-ACP-methyl-esters <=> NADP + 3-hydroxypimeloyl-ACP-methyl-esters. EC 1.1.1.100
8. RXN-11481.c (rxn21862): 3-hydroxypimeloyl-ACP-methyl-esters <=> H2O + Enoylpimeloyl-ACP-methyl-esters. EC 4.2.1.59
9. RXN-11482.c (rxn21863): NADPH + H+ + Enoylpimeloyl-ACP-methyl-esters <=> NADP + Pimelyl-[acyl-carrier protein] methyl ester. EC 1.3.1.10
10. pimelyl-[acyl-carrier protein] methyl ester hydrolase (rxn16573): H2O + Pimelyl-[acyl-carrier protein] methyl ester <=> Methanol + Pimelyl-[acyl-carrier protein]. EC 3.1.1.85
11. RXN-11484.c (rxn21864): L-Alanine + H+ + Pimelyl-[acyl-carrier protein] <=> CO2 + 8-Amino-7-oxononanoate + ACP. EC 2.3.1.47
12. S-Adenosyl-L-methionine:8-amino-7-oxononanoate aminotransferase (rxn02312): S-Adenosyl-L-methionine + 8-Amino-7-oxononanoate <=> 7-8-Diaminononanoate + S-Adenosyl-4-methylthio-2-oxobutanoate. EC 2.6.1.62; dG'0 -0.1 +/- 0.0 kcal/mol (eQuilibrator)
13. 7,8-Diaminononanoate:carbon-dioxide cyclo-ligase (rxn02277): ATP + CO2 + 7-8-Diaminononanoate <=> ADP + Phosphate + 3 H+ + Dethiobiotin. EC 6.3.3.3
14. biotin synthase (rxn17731): 2 S-Adenosyl-L-methionine + L-Cysteine + Dethiobiotin => L-Alanine + 2 L-Methionine + BIOT + 2 5'-Deoxyadenosine. EC 2.8.1.6
15. unnamed reaction (rxn41452): S-Adenosyl-L-methionine + Malonyl-acyl-carrierprotein- <=> S-Adenosyl-homocysteine + Malonyl-acp-methyl-ester. EC 2.1.1.197
16. 3-oxo-glutaryl-[acp] methyl ester synthase (rxn47768): Malonyl-acyl-carrierprotein- + Malonyl-acp-methyl-ester <=> CO2 + ACP + 3-Ketoglutaryl-ACP-methyl-ester
17. biotin synthase (rxn17732): 2 S-Adenosyl-L-methionine [inside] + L-Cysteine [outside] + Dethiobiotin [inside] + Sulfurated-Sulfur-Acceptors [inside] <=> L-Alanine [outside] + 2 L-Methionine [inside] + BIOT [inside] + 2 5'-Deoxyadenosine [inside] + Unsulfurated-Sulfur-Acceptors [inside]. EC 2.8.1.6
18. unnamed reaction (rxn45550): NAD + Pimelyl-[acyl-carrier protein] methyl ester <=> NADH + H+ + Enoylpimeloyl-ACP-methyl-esters
19. unnamed reaction (rxn46124): NAD + Glutaryl-ACP-methyl-esters <=> NADH + H+ + Enoylglutaryl-ACP-methyl-esters
20. unnamed reaction (rxn46205): 2 S-Adenosyl-L-methionine + Dethiobiotin + 2 Reduced-2Fe-2S-Ferredoxins + Sulfurated-Sulfur-Acceptors <=> 2 L-Methionine + H+ + BIOT + 2 5'-Deoxyadenosine + 2 Oxidized-2Fe-2S-Ferredoxins + Unsulfurated-Sulfur-Acceptors. EC 2.8.1.6

Classes: Biotin Biosynthesis; Vitamin Biosynthesis; Cofactor, Prosthetic Group, Electron Carrier, and Vitamin Biosynthesis

Contains: 8-amino-7-oxononanoate biosynthesis I; biotin biosynthesis from 8-amino-7-oxononanoate I